Nutrient, growth factor, and energy sensing impinge on the mTOR pathway
Differentiating the mTOR inhibitors everolimus and sirolimus in the treatment of tuberous sclerosis complex. Jeffrey P. MacKeigan, et al. Neuro Oncol. 2015 Dec;17(12):1550-1559. PMC4633932, F2

Nutrient, growth factor, and energy sensing impinge on the mTOR pathway. Both TSC1 and TSC2 are major pathway components in the mTOR signaling cascade. TSC is caused by mutations in either the TSC1 or TSC2 genes that interact in a protein-protein signaling complex to negatively regulate cell growth. Nutrients, growth factor, and energy status signal to the rapamycin-sensitive TORC1, while TORC2 is known to fully activate Akt.

Text mining of the figure suggests these Homo sapiens genes: RHEB, RICTOR, MTOR, PDK1
